Network: mGluR1-TRPC3 signaling pathway
KEGG network element N00953, Homo sapiens
Type: Reference

[Definition]
Glutamate -> GRM1 -> GNAQ -> PLCB -> IP3 -> ITPR -> Ca2+ -> PKC -| TRPC3 -> Ca2+

[Steps]
(1) Glutamate (L-Glutamate) activates GRM1.
(2) GRM1 activates GNAQ.
(3) GNAQ activates PLCB (PLCB1, PLCB2, PLCB3, PLCB4).
(4) PLCB leads to IP3 (D-myo-Inositol 1, 4, 5-trisphosphate).
(5) IP3 activates ITPR (ITPR1, ITPR2, ITPR3).
(6) ITPR leads to Ca2+ (Calcium cation).
(7) Ca2+ activates PKC (PRKCA, PRKCB, PRKCG).
(8) PKC inhibits TRPC3.
(9) TRPC3 leads to Ca2+.

[Metabolites]
  L-Glutamate (C00025)
  D-myo-Inositol 1,4,5-trisphosphate (C01245)
  Calcium cation (C00076)
  Calcium cation (C00076)

[Genes]
  GRM1; glutamate metabotropic receptor 1 (GeneID 2911)
  GNAQ; G protein subunit alpha q (GeneID 2776)
  PLCB1; phospholipase C beta 1 (GeneID 23236)
  PLCB2; phospholipase C beta 2 (GeneID 5330)
  PLCB3; phospholipase C beta 3 (GeneID 5331)
  PLCB4; phospholipase C beta 4 (GeneID 5332)
  ITPR1; inositol 1,4,5-trisphosphate receptor type 1 (GeneID 3708)
  ITPR2; inositol 1,4,5-trisphosphate receptor type 2 (GeneID 3709)
  ITPR3; inositol 1,4,5-trisphosphate receptor type 3 (GeneID 3710)
  PRKCA; protein kinase C alpha (GeneID 5578)
  PRKCB; protein kinase C beta (GeneID 5579)
  PRKCG; protein kinase C gamma (GeneID 5582)
  TRPC3; transient receptor potential cation channel subfamily C member 3 (GeneID 7222)

[Network maps]
  Calcium signaling (nt06528)
  Parkinson disease (nt06463)
  Spinocerebellar ataxia (nt06462)
  Pathways of neurodegeneration (nt06466)

[Pathways]
  Glutamatergic synapse (hsa04724)
  Long-term depression (hsa04730)

[References]
  Kano M and Watanabe T. Type-1 metabotropic glutamate receptor signaling in cerebellar Purkinje cells in health and disease. F1000Res 6:416 (2017) doi:10.12688/f1000research.10485.1
  Becker EB. The Moonwalker mouse: new insights into TRPC3 function, cerebellar development, and ataxia. Cerebellum 13:628-36 (2014) doi:10.1007/s12311-014-0564-5
  Venkatachalam K et al. Regulation of canonical transient receptor potential (TRPC) channel function by diacylglycerol and protein kinase C. J Biol Chem 278:29031-40 (2003) doi:10.1074/jbc.M302751200
  Trebak M et al. Negative regulation of TRPC3 channels by protein kinase C-mediated phosphorylation of serine 712. Mol Pharmacol 67:558-63 (2005) doi:10.1124/mol.104.007252
